Transcription factor: Pth (parathyroid hormone)
Species: Mus musculus
Database: TRRUST v2
Content: regulatory links found by sentence-based text mining and checked by hand

Activated targets (1):
- Ccnd1 (cyclin D1): PMID 17501623
